COP1: pathway-derived functional interactions
Reactome functional interaction network. Organism: Homo sapiens.

COP1 acts on [catalysis, same complex, shared input] RPS27A, UBA52, UBB, UBC.
COP1 is acted on by [activation, catalysis] ATM.
COP1 is acted on by [catalysis] ADRM1, COPS2, COPS3, COPS4, COPS5, COPS6, COPS7A, COPS7B, COPS8, GPS1, PSMA1, PSMA2, PSMA3, PSMA4, PSMA5, PSMA6, PSMA7, PSMB1, PSMB2, PSMB3, PSMB4, PSMB5, PSMB6, PSMB7, PSMC1, PSMC2, PSMC3, PSMC4, PSMC5, PSMC6, PSMD1, PSMD11, PSMD12, PSMD13, PSMD14, PSMD2, PSMD3, PSMD6, PSMD7, PSMD8, SEM1.
COP1 is functionally linked, without direction, to [same complex, shared input] CAND1, CCDC22, COMMD1, NEDD8, TP53, TP63, TP73, UBE2M.
COP1 is functionally linked, without direction, to [same complex] CUL4A, CUL4B, DDB1, RBX1.